Curated lipid reactions of one Homo sapiens enzyme (SwissLipids):

1. 1,2-dihexadecanoyl-sn-glycero-3-phosphocholine + H2O => 1-hexadecanoyl-sn-glycero-3-phosphocholine + hexadecanoate + H+ (RHEA:41224)
2. 1-hexadecanoyl-2-(9Z-octadecenoyl)-sn-glycero-3-phospho-(1'-sn-glycerol) + H2O => H+ + (9Z)-octadecenoate + 1-hexadecanoyl-sn-glycero-3-phospho-(1'-sn-glycerol) (RHEA:40920)
3. 1-hexadecanoyl-2-(9Z-octadecenoyl)-sn-glycero-3-phosphoethanolamine + H2O => 1-hexadecanoyl-sn-glycero-3-phosphoethanolamine + H+ + (9Z)-octadecenoate (RHEA:40912)
4. 1-hexadecanoyl-2-(9Z-octadecenoyl)-sn-glycero-3-phosphocholine + H2O => (9Z)-octadecenoate + H+ + 1-hexadecanoyl-sn-glycero-3-phosphocholine (RHEA:38780)
5. H2O + 1-hexadecanoyl-2-(9Z,12Z-octadecadienoyl)-sn-glycero-3-phosphocholine => H+ + (9Z,12Z)-octadecadienoate + 1-hexadecanoyl-sn-glycero-3-phosphocholine (RHEA:40812)
6. H2O + 1-hexadecanoyl-2-(9Z,12Z-octadecadienoyl)-sn-glycero-3-phosphoethanolamine => 1-hexadecanoyl-sn-glycero-3-phosphoethanolamine + (9Z,12Z)-octadecadienoate + H+ (RHEA:40816)
7. 1-hexadecanoyl-2-(4Z,7Z,10Z,13Z,16Z,19Z-docosahexaenoyl)-sn-glycero-3-phosphocholine + H2O => H+ + 1-hexadecanoyl-sn-glycero-3-phosphocholine + (4Z,7Z,10Z,13Z,16Z,19Z)-docosahexaenoate (RHEA:41232)

This is PLA2G2D (Group IID secretory phospholipase A2, Q9UNK4), Homo sapiens.